Homocitrate (cpd00919) in ModelSEED biochemistry

formula C7H7O7, charge -3, mass 203.0; SMILES O=C([O-])CCC(O)(CC(=O)[O-])C(=O)[O-]; InChIKey XKJVEVRQMLKSMO-SSDOTTSWSA-K

Synonyms: (2R)-2-hydroxybutane-1,2,4-tricarboxylate; (2R)-homocitrate; (R)-2-hydroxybutane-1,2,4-tricarboxylate; (R)-homocitrate; (R)-2-Hydroxy-1,2,4-butanetricarboxylic acid; (R)-2-Hydroxybutane-1,2,4-tricarboxylate; 2-Hydroxybutane-1,2,4-tricarboxylate; 2-hydroxybutane-1,2,4-tricarboxylate

KEGG C01251; MetaCyc HOMO-CIT; ChEBI 58884; BiGG hcit

Formed in:
- NH3 + 6 H+ + Fe-Mo cofactor => Molybdenum + 9 H2S + N2 + Homocitrate + 7 Fe+2 (rxn19698)
Consumed in:
- CoA + H+ + Homocitrate <=> H2O + Acetyl-CoA + 2-Oxoglutarate (rxn00202, EC 2.3.3.14, 4.1.3.21)
- Homocitrate <=> H2O + cis-Homoaconitate (rxn02466, EC 4.2.1.114)
- Homocitrate <=> Homoisocitrate (rxn16566, EC 4.2.1.114)
- 3 H+ + Homocitrate <=> H2O + 3-carboxyhex-2-enedioate (rxn30206)
- ATP + Homocitrate + holo-NifQ + NifEN-L-clutser <=> H2O + ADP + Phosphate + NifEN-M-cluster + apo-NifQ (rxn46311)